Reaction: D-ribose pyranase
KEGG reaction R08247

Equation:
beta-D-Ribopyranose <=> beta-D-Ribofuranose

Compounds:
* beta-D-Ribopyranose (C08353, C5H10O5)
* beta-D-Ribofuranose (C16639, C5H10O5)

Substrate-product pairs:
* beta-D-Ribopyranose / beta-D-Ribofuranose (RC02247)

Enzymes:
* D-ribose pyranase (EC 5.4.99.62)

Orthologs:
* D-ribose pyranase (rbsD, K06726): E. coli rbsD

Cross-references:
* RHEA: 25435
